Organism: Homo sapiens
Source: CellChatDB, role

Members (661):
ADCYAP1, ADIPOQ, ADM, ADORA3, AGRN, AGT, AMH, ANGPT1, ANGPT2, ANGPTL1, ANGPTL2, ANGPTL3, ANGPTL4, ANGPTL7, ANXA1, APELA, APLN, APOA1, APOA2, APOB, APOE, APP, AREG, ARTN, AVP, BAG6, BDNF, BMP10, BMP15, BMP2, BMP4, BMP5, BMP6, BMP7, BMP8A, BMP8B, BTC, BTLA, C1QL1, C1QL2, C1QL3, C1QL4, C3, C4A, C5, CADM1, CADM3, CALCA, CALCB, CCK
CCL1, CCL11, CCL13, CCL14, CCL15, CCL16, CCL17, CCL18, CCL19, CCL2, CCL20, CCL21, CCL22, CCL23, CCL24, CCL25, CCL26, CCL27, CCL28, CCL3, CCL3L1, CCL4, CCL5, CCL7, CCL8, CD160, CD1D, CD200, CD209, CD274, CD276, CD34, CD40LG, CD46, CD48, CD55, CD6, CD69, CD70, CD80, CD86, CD8A, CD96, CD99, CDH1, CDH15, CDH2, CDH3, CDH4, CDH5
CEACAM1, CEACAM5, CEACAM6, CEACAM8, CGA, CHAD, CLCF1, CLDN1, CLDN11, CLDN2, CLDN3, CLEC1B, CLEC2A, CLEC2B, CLEC2D, CLEC2L, CNTF, CNTN1, CNTN2, COL1A1, COL1A2, COL2A1, COL3A1, COL4A1, COL4A2, COL4A3, COL4A4, COL4A5, COL4A6, COL6A1, COL6A2, COL6A3, COL6A5, COL6A6, COL9A1, COL9A2, COL9A3, COMP, CORT, CRH, CRTAM, CSF1, CSF2, CSF3, CSPG4, CTF1, CTSG, CX3CL1, CXCL1, CXCL10
CXCL11, CXCL12, CXCL13, CXCL16, CXCL2, CXCL3, CXCL5, CXCL6, CXCL8, CXCL9, DHH, DLK1, DLL1, DLL3, DLL4, DMP1, DSC1, DSC2, DSC3, DSPP, EDA, EDN1, EDN2, EDN3, EFNA1, EFNA2, EFNA3, EFNA4, EFNA5, EFNB1, EFNB2, EFNB3, EGF, ENHO, ENTPD1, EPGN, EPO, EREG, ESAM, F11R, F2, FASLG, FCER2, FGF1, FGF10, FGF16, FGF17, FGF18, FGF19, FGF2
FGF20, FGF21, FGF22, FGF23, FGF3, FGF4, FGF5, FGF6, FGF7, FGF8, FGF9, FLRT1, FLRT2, FLRT3, FLT3LG, FN1, FSHB, GAL, GALP, GAS6, GAST, GCG, GDF1, GDF10, GDF11, GDF15, GDF2, GDF3, GDF5, GDF6, GDF7, GDF9, GDNF, GH1, GHRH, GHRL, GIP, GJA1, GJA3, GJA5, GJC1, GNRH1, GP1BA, GRN, GRP, GUCA2A, GUCA2B, GZMA, HBEGF, HCRT
HGF, HLA-A, HLA-B, HLA-C, HLA-DMA, HLA-DMB, HLA-DOA, HLA-DOB, HLA-DPA1, HLA-DPB1, HLA-DQA1, HLA-DQA2, HLA-DQB1, HLA-DRA, HLA-DRB1, HLA-DRB3, HLA-DRB4, HLA-DRB5, HLA-E, HLA-F, HLA-G, HSPG2, IAPP, IBSP, ICAM1, ICAM2, ICAM5, ICOSLG, IFNA10, IFNA13, IFNA14, IFNA16, IFNA17, IFNA2, IFNA21, IFNA4, IFNA5, IFNA6, IFNA7, IFNA8, IFNB1, IFNE, IFNG, IFNK, IFNW1, IGF1, IGF2, IGFBP3, IGFL3, IHH
IL10, IL11, IL13, IL15, IL16, IL17A, IL17B, IL17C, IL17F, IL18, IL19, IL1A, IL1B, IL1F10, IL2, IL20, IL21, IL22, IL24, IL25, IL26, IL3, IL31, IL33, IL34, IL36A, IL36B, IL36G, IL37, IL4, IL5, IL6, IL7, IL9, INHBA, INHBB, INHBC, INHBE, INS, INSL3, INSL5, JAG1, JAG2, JAM2, JAM3, KISS1, KITLG, KLK1, KLK14, KLK2
KLK3, KLK4, KLK5, KLK6, KLK7, KLK8, KNG1, L1CAM, LAIR1, LAMA1, LAMA2, LAMA3, LAMA4, LAMA5, LAMB1, LAMB2, LAMB3, LAMC1, LAMC2, LAMC3, LCK, LEP, LGALS9, LHB, LIF, LPAR1, LPAR2, LPAR3, LRFN4, LRFN5, LRRC4, LRRC4B, LRRC4C, LTA, MADCAM1, MAG, MDK, MICA, MICB, MIF, MMP2, MPZ, MPZL1, MSTN, MT-RNR2, NAMPT, NCAM1, NCAM2, NECTIN1, NECTIN2
NECTIN3, NEGR1, NFASC, NGF, NMB, NMS, NMU, NODAL, NPB, NPFF, NPPA, NPPB, NPPC, NPS, NPVF, NPW, NPY, NRG1, NRG2, NRG3, NRG4, NRTN, NRXN1, NRXN2, NRXN3, NTF3, NTF4, NTN1, NTN4, NTS, OCLN, OSM, OSTN, OXT, PCDHA1, PCDHA10, PCDHA11, PCDHA12, PCDHA13, PCDHA2, PCDHA3, PCDHA4, PCDHA5, PCDHA6, PCDHA7, PCDHA8, PCDHA9, PCDHAC1, PCDHAC2, PCDHB1
PCDHB10, PCDHB11, PCDHB12, PCDHB13, PCDHB14, PCDHB15, PCDHB16, PCDHB2, PCDHB3, PCDHB4, PCDHB5, PCDHB6, PCDHB7, PCDHB8, PCDHB9, PCDHGA1, PCDHGA10, PCDHGA11, PCDHGA12, PCDHGA2, PCDHGA3, PCDHGA4, PCDHGA5, PCDHGA6, PCDHGA7, PCDHGA8, PCDHGA9, PCDHGB1, PCDHGB2, PCDHGB3, PCDHGB4, PCDHGB5, PCDHGB6, PCDHGB7, PCDHGC3, PCDHGC4, PCDHGC5, PDCD1LG2, PDGFA, PDGFB, PDGFC, PDGFD, PDYN, PECAM1, PENK, PF4, PF4V1, PGF, PLAU, PLG
PMCH, PNOC, POMC, POSTN, PPBP, PPIA, PPY, PRL, PRLH, PRNP, PROC, PROK1, PROK2, PROS1, PRSS1, PRSS2, PRSS3, PSAP, PSPN, PTH, PTH2, PTHLH, PTN, PTPRC, PTPRM, PTPRS, PVR, PYY, QRFP, RAET1E, RAET1G, RAET1L, RARRES2, RBP4, RELN, RETN, RLN1, RLN3, RTN4R, SAA1, SCGB3A2, SCT, SDC1, SDC2, SELE, SELL, SELPLG, SEMA3A, SEMA3B, SEMA3C
SEMA3D, SEMA3E, SEMA3F, SEMA3G, SEMA4A, SEMA4C, SEMA4D, SEMA4G, SEMA5A, SEMA5B, SEMA6A, SEMA6B, SEMA6D, SEMA7A, SFTPD, SHH, SIGLEC1, SIRPG, SLIT1, SLIT2, SLITRK1, SLITRK2, SLITRK3, SLITRK4, SLITRK5, SLITRK6, SLURP1, SLURP2, SPP1, SST, TAC1, TAC3, TAC4, TAFA4, TAX1BP3, TENM1, TENM2, TENM3, TENM4, TGFA, TGFB1, TGFB2, TGFB3, TGM2, THBS1, THBS2, THBS3, THBS4, THPO, THY1
TNC, TNF, TNFSF10, TNFSF11, TNFSF12, TNFSF13, TNFSF13B, TNFSF14, TNFSF15, TNFSF18, TNFSF4, TNFSF8, TNFSF9, TNN, TNR, TNXB, TRH, TSHB, TSLP, TUB, TULP1, TULP2, UCN, UCN2, UCN3, ULBP1, ULBP2, ULBP3, UNC5A, UTS2, UTS2B, VCAM1, VEGFA, VEGFB, VEGFC, VEGFD, VIP, VSIR, VTN, VWF, WNT1, WNT10A, WNT10B, WNT11, WNT16, WNT2, WNT2B, WNT3, WNT3A, WNT4
WNT5A, WNT5B, WNT6, WNT7A, WNT7B, WNT8A, WNT8B, WNT9A, WNT9B, XCL1, XCL2

Category: ligand